MPS IIID - Sanfilippo syndrome D

Organism: Homo sapiens
Source: Reactome R-HSA-2206305

Part of: Mucopolysaccharidoses

Mucopolysaccharidosis III (Sanfilippo syndrome) was described in 1963 by a pediatrician named Sylvester Sanfilippo (J. Pediat. 63: 837-838, 1963, no reference). Mucopolysaccharidosis type IIID (MPS IIID, Sanfilippo syndrome D, MIM:252940) is an autosomal recessive genetic disorder due to the loss of N-acetyl-D-glucosamine 6-sulfatase (GNS; MIM:607664), that hydrolyses the 6-sulfate groups of the N-acetyl-D-glucosamine 6-sulfate units of the glycosaminoglycans (GAGs) heparan sulfate and keratan sulfate. GNS is localized to chromosome 12q14 and has 14 exons spanning 46 kb (Robertson et al. 1988, Mok et al. 2003). Loss of enzyme activity leads to lysosomal accumulation and urinary excretion of heparan sulfate and N-acetylglucosamine 6-sulfate residues (Mok et al. 2003). Keratan sulphate does not accumulate in MPS IIID, as beta-linked N-acetyl-D-glucosamine 6-sulphate can be cleaved by beta-hexosaminidase A (Kresse et al. 1980). This disorder is characterized by progressive mental deterioration but only moderate physical abnormalities and death duing the second or third decade of life, presenting a phenotype similar to MPSIIIA (Jones et al. 1997, de Ruijter et al. 2011).
Evidence (PubMed): 9329460, 21235449, 12573255, 6450420, 3391615

Steps:

Reaction 1: Defective GNS does not hydrolyse 6-sulfate from GlcNAc6S
Due to the rarity of this disease, only approximately 20 mutations had been described. Recently a study by Valstar et al. revealed 15 of those mutations (Valstar et al. 2010). The group also conducted a literature survey of MPS IIID (MIM:252940). Mutations include R355X (Mok et al. 2003), Q390X (Jansen et al. 2007), Q272X (Beesley et al. 2007) and S94I (Valstar et al. 2010). Other mutations are not detailed here but can be referenced in the Valstar et al. review (Valstar et al. 2010).
Failed reaction: it does not take place, and no products form. Normal inputs: GlcNAc(S)-Gal-GlcNAc(S)-Gal + H2O
Compartment: lysosomal lumen
Defective catalyst: GNS mutants, lacking its normal N-acetylglucosamine-6-sulfatase activity (EC 3.1.6.14)
Where:
  GlcNAc(S)-Gal-GlcNAc(S)-Gal = beta-D-GlcpNAc6S-(1->3)-beta-D-Galp-(1->4)-beta-D-GlcpNAc6S-(1->3)-D-Galp
  GNS mutants = any of GNS Q272*, GNS Q390*, GNS R355*, GNS S94I
Evidence (PubMed): 12573255, 17998446, 16990043, 20232353

Participating genes (1): GNS